Reaction: 3-hydroxy-3-methyl-2-oxobutanoate = 3-methyl-2-oxobutanoate
Not balanced or not checked.
Compounds:
- 3-hydroxy-3-methyl-2-oxobutanoate (MNXM1638; chebi:11812), C5H7O4, charge -1, SMILES CC(C)(O)C(=O)C(=O)[O-]
- 3-methyl-2-oxobutanoate (MNXM732866; chebi:11851), C5H7O3, charge -1, SMILES CC(C)C(=O)C(=O)[O-]

The same reaction in each source database:
- ModelSEED: 2-Oxo-3-hydroxyisovalerate = 3-Methyl-2-oxobutanoate

Names: Dihydroxy-acid dehydratase, mitochondrial; Dihydroxy-acid dehydratase; ILV3_1

Source identifiers: ModelSEED rxn13007
MetaNetX MNXR137278
